Organism: Escherichia coli K-12

## Subunits
Uncharacterized amino-acid ABC transporter ATP-binding protein yecC (yecC, UniProt P37774). Involved in nucleotide binding. Probably part of a binding-protein-dependent transport system yecCS for an amino acid. Probably responsible for energy coupling to the transport system.
Inner membrane amino-acid ABC transporter permease protein yecS (yecS, UniProt P0AFT2). Involved in transporter activity. Probably part of the binding-protein-dependent transport system yecCS for an amino acid; probably responsible for the translocation of the substrate across the membrane.
 L-cystine ABC transporter - periplasmic binding protein (fliY, UniProt P0AEM9). FliY is the periplasmic binding protein of an L-cystine/L-cysteine ABC transport system in E. coli K-12. (EcoCyc)

## Transport
L-cystine transport system permease protein: Cell Membrane <=> Cytoplasm (Active); transporter in Cell Membrane
L-Cysteine [Periplasmic Space] + Adenosine triphosphate [Cytosol] + Water [Cytosol] => L-Cysteine [Cytosol] + Adenosine diphosphate [Cytosol] + Phosphate [Cytosol] + Hydrogen Ion [Cytosol]; enzyme in Inner Membrane

Enzyme or complex: L-cysteine ABC transporter